Reaction: a 1o-methyl-3-oxoundecanoyl-[acp] (MNXM1133774) + H(+) (MNXM1) + NADPH (MNXM738702) = a (3R)-3-hydroxy-10-methylundecanoyl-[acp] (MNXM1133864) + NADP(+) (MNXM5)
Mass and charge balanced.
Compounds:
- a 1o-methyl-3-oxoundecanoyl-[acp] (MNXM1133774; metacycM:10-Methyl-3-Oxoundecanoyl-ACPs), C26H45N3O10PS*2, charge -1, SMILES [*]N[C@@H](COP(=O)([O-])OCC(C)(C)[C@@H](O)C(=O)NCCC(=O)NCCSC(=O)CC(=O)CCCCCCC(C)C)C([*])=O
- H(+) (MNXM1; mnx:PROTON), H, charge 1, SMILES [H+]
- NADPH (MNXM738702; chebi:57783), C21H26N7O17P3, charge -4, SMILES NC(=O)C1=CN([C@@H]2O[C@H](COP(=O)([O-])OP(=O)([O-])OC[C@H]3O[C@@H](N4C=NC5=C4N=CN=C5N)[C@H](OP(=O)([O-])[O-])[C@@H]3O)[C@@H](O)[C@H]2O)C=CC1
- a (3R)-3-hydroxy-10-methylundecanoyl-[acp] (MNXM1133864; metacycM:3-Hydroxy-10-Methylundecanoyl-ACPs), C26H47N3O10PS*2, charge -1, SMILES [*]N[C@@H](COP(=O)([O-])OCC(C)(C)[C@@H](O)C(=O)NCCC(=O)NCCSC(=O)C[C@H](O)CCCCCCC(C)C)C([*])=O
- NADP(+) (MNXM5; chebi:58349), C21H25N7O17P3, charge -3, SMILES NC(=O)C1=CC=C[N+]([C@@H]2O[C@H](COP(=O)([O-])OP(=O)([O-])OC[C@H]3O[C@@H](N4C=NC5=C4N=CN=C5N)[C@H](OP(=O)([O-])[O-])[C@@H]3O)[C@@H](O)[C@H]2O)=C1

The same reaction in each source database:
- MetaCyc: a (3R)-3-hydroxy-10-methylundecanoyl-[acp] + NADP+ <= a 1o-methyl-3-oxoundecanoyl-[acp] + NADPH + H+

Names: 3-oxoacyl-[acyl-carrier-protein] reductase
EC numbers: 1.1.1.100 (3-oxoacyl-[acyl-carrier-protein] reductase)
Source identifiers: MetaCyc RXN-21691
MetaNetX MNXR193337
